SETDB1 (Homo sapiens): relations recorded in Recon X
Pathway Commons derived these pairs by rule from the database's reactions. Any PMIDs belong to those reactions, and may not test the pair.

SETDB1 catalyses a step that follows the step catalysed by DOT1L [PMID 14765126]; EHMT1 [PMID 14765126]; EHMT2 [PMID 14765126]; KMT5A [PMID 14765126]; SETD7 [PMID 14765126]; SETDB2 [PMID 14765126]; SUV39H1 [PMID 14765126]; SUV39H2 [PMID 14765126].
SETDB1 catalyses a step that precedes the step catalysed by DOT1L [PMID 14765126]; EHMT1 [PMID 14765126]; EHMT2 [PMID 14765126]; KMT5A [PMID 14765126]; SETD7 [PMID 14765126]; SETDB2 [PMID 14765126]; SUV39H1 [PMID 14765126]; SUV39H2 [PMID 14765126].
SETDB1 controls consumption of Peptidyl-L-lysine [PMID 14765126]; Protein N6,N6-dimethyl-L-lysine [PMID 14765126]; S-adenosyl-L-methionine [PMID 14765126].
SETDB1 controls production of Protein N6,N6,N6-trimethyl-L-lysine [PMID 14765126]; Protein N6,N6-dimethyl-L-lysine [PMID 14765126]; S-adenosyl-L-homocysteine [PMID 14765126].